Substance interaction with lung resident cell membrane components leading to atherosclerosis via acute phase response (part 2 of 2)
Non-adjacent MIE => KE3: Interaction with the lung cell membrane leads to Systemic acute phase response (Relationship 2959) | Empirical Support of the MIE => KE3 is Moderate. Rationale: There are plenty of studies showing a dose concordance and temporal concordance in animal and controlled human studies (Brand et al., 2014; Erdely, Liston, et al., 2011; Kim et al., 2005; Monse et al., 2018; Monse et al., 2021; Poulsen et al., 2017; Walker et al., 2022; Wyatt et al., 2020). It has been observed that systemic acute phase response is not always observed after exposure.
Non-adjacent KE1 => KE3: Increased proinflammatory mediators leads to Systemic APR (Relationship 3052) | Empirical Support of the KE1 => KE3 is High. Rationale: There are several studies showing a dose concordance and temporal concordance. However, there are inconsistencies between changes in blood levels of pro-inflammatory mediators and systemic APR (Baumann et al., 2016; Kim et al., 2005; Monse et al., 2018; Monse et al., 2021; Poulsen et al., 2017).
Non-adjacent MIE => AO: Interaction with the lung cell membrane leads to Atherosclerosis (Relationship 2960) | Empirical Support of the MIE => AO is High. Rationale: There are several studies showing the relationship between the key events (Christophersen et al., 2021; Li et al., 2007; Mikkelsen et al., 2011; M. R. Miller et al., 2013). In a large meta-analysis, strong association was seen between particulate ambient air pollution and cardiovascular disease (C. Liu et al., 2019). Reduction of exposure to black smoke in Dublin, Ireland resulted in reduced cardiovascular mortality (Clancy, Goodman, Sinclair, & Dockery, 2002).

Known modulating factors:
Modulating factor Influence on outcome KER involved High body mass index Increased risk of atherosclerosis. KER4 Smoking Increased risk of atherosclerosis. KER4 Intake of non-steroidal anti-inflammatory drugs Decreased risk of atherosclerosis. KER4 Chronic inflammatory diseases Increased risk of atherosclerosis. KER4 Infectious diseases Increased risk of atherosclerosis. KER4 Physical activity Decreased risk of atherosclerosis KER4

Quantitative considerations:
The table below presents the quantitative understanding of every KER.
When assessing stressors in mice , it is possible to measure the expression of genes coding for acute phase proteins (KE2) in different tissues, whereas in humans this is not likely as a tissue sample would be required. On the other hand, in humans it is much more common and easier to measure systemic acute phase response (KE3) through a blood sample. In mice, it has been shown that Saa3 mRNA in lung tissue and blood levels of serum amyloid A (SAA)3 are correlated (Gutierrez et al., 2023). In addition, SAA levels in mice and humans show changes of similar magnitude after exposure to zinc oxide nanoparticles (Gutierrez et al., 2023). This suggests that systemic acute phase response in humans or no-effect-levels may be estimated from studies in mice (Gutierrez et al., 2023).
Saa3 mRNA levels in mouse lung tissue is correlated with pulmonary inflammation measured as neutrophil influx in broncheoalveolar lavage fluid (i.e. indirect marker of the release of pro-inflammatory mediators) apost-pulmonary exposure to nanomaterials (Danielsen et al., 2024; Gutierrez et al., 2023). In the context of particle exposure, both of these endpoints can be estimated by calculating the dosed particle surface area (specific surface area multiplied by dose level) (Gutierrez et al., 2023).
The relative risk of people developing a cardiovascular disease can be calculated from blood levels of acute phase proteins in epidemiological studies (Emerging Risk Factors et al., 2010).
KER | Quantitative understanding
MIE => KE1: Interaction with the lung cell membrane leads to Increased proinflammatory mediators (Relationship 1702) | The quantitative understanding of MIE => KE1 is Low. Rationale: The quantitative prediction of the release of proinflammatory factors can be made from the interaction of the stressors with the pulmonary system. In the case of some stressors (nanomaterials), it is possible to make a prediction using the dosed surface area of the materials and neutrophil numbers in broncheoalveolar lavage (BALF) as an indirect marker of the release of pro-inflammatory factors (Gutierrez et al., 2023; Oberdorster, Ferin, Gelein, Soderholm, & Finkelstein, 1992; Oberdorster, Ferin, & Lehnert, 1994; Schmid & Stoeger, 2016; Stoeger et al., 2006). A dose-response relationship between pulmonary exposure to particles and increased levels of proinflammatory mediators in bronchoalveolar lavage fluid is observed in several studies involving animals (McCarrick et al., 2025; Saber et al., 2014)
KE1 => KE2: Increased proinflammatory mediators leads to Increased transcription of genes encoding acute phase proteins (Relationship 2053) | The quantitative understanding is of KE1 => KE2 is Moderate. Rationale: In mice, the gene expression of the acute phase protein SAA after exposure to various nanomaterials including metal oxide nanomaterials is closely correlated to pulmonary inflammation measured as neutrophil numbers in BALF (Danielsen et al., 2024; Gutierrez et al., 2023; Saber et al., 2013).
KE2 => KE3: Increased transcription of genes encoding acute phase proteins leads to Systemic acute phase response (Relationship 1589) | The quantitative understanding of KE2 => KE3 is Moderate. Rationale: In mice, the systemic levels of the acute phase protein SAA after exposure to metal oxide nanomaterials is closely correlated with gene expression of SAA in lung tissue (Gutierrez et al., 2023).
KE3 => AO: Systemic acute phase response leads to Atherosclerosis (Relationship 2860) | The quantitative understanding of KE3 => AO is High. Rationale: The risk of developing a cardiovascular disease at the population level is associated with blood levels of acute phase proteins in epidemiological studies (KER 2860) (Emerging Risk Factors et al., 2010).
Non-adjacent MIE => KE2: Interaction with the lung cell membrane leads to Increased transcription of genes encoding acute phase proteins (Relationship 2958) | The quantitative understanding of MIE => KE2 is Moderate. Rationale: In mice, the gene expression of the acute phase protein SAA after exposure to metal oxide nanomaterials is correlated with the dosed surface area (Gutierrez et al., 2023; Saber et al., 2014).
Non-adjacent MIE => KE3: Interaction with the lung cell membrane leads to Systemic acute phase response (Relationship 2959) | The quantitative understanding of MIE => KE3 is Moderate. Rationale: In mice, the blood levels of the acute phase protein SAA after exposure to metal oxide nanomaterials is correlated to the dosed surface area (Gutierrez et al., 2023). In humans, systemic CRP levels correlate positively with increasing levels of air pollution measured as PM2.5 (Zhang et al., 2017).
Non-adjacent KE1 => KE3: Increased proinflammatory mediators leads to Systemic APR (Relationship 3052) | The quantitative understanding of KE1 => KE3 is Moderate. Rationale: In mice, the blood levels of the acute phase protein SAA after exposure to metal oxide nanomaterials and multiwalled carbon nanotubes can be estimated from neutrophil numbers in broncheoalveolar lavage fluid (Gutierrez et al., 2023; Poulsen et al., 2017).
Non-adjacent MIE => AO: Interaction with the lung cell membrane leads to Atherosclerosis (Relationship 2960) | The quantitative understanding of MIE => AO is Moderate. Rationale: Epidemiological studies have shown the risk ratios of having a cardiovascular event per increase or decrease of exposure to particulate matter (Beelen et al., 2014; Cesaroni et al., 2014; Clancy et al., 2002; K. A. Miller et al., 2007). A multicenter meta-analysis provides quantitative risk estimates for ambient air pollution measured as PM2.5 and PM10 (C. Liu et al., 2019). In the report ‘Documentation for health-based occupational exposure limits for ZnO’ the critical effect was based on identifying the no-effect-levels for ZnO-induced systemic acute phase response leading to cardiovascular disease (Hadrup et al., 2021).

Potential applications:
Particle-induced acute phase response can be regarded as a critical effect linking particle-exposure to cardiovascular disease. Dose-response relationships can be used to establish no-observed-adverse-effect levels (NOAEL) for regulatory purposes and occupational exposure limits for inhalable materials can be determined through health-based risk assessments. This approach was taken by the Danish National Research Centre for the Working Environment at request of the Danish Working Environment Authority and an occupational exposure limit for zinc oxide was proposed based on the induction of acute phase response as the critical effect (the report can be found in: Dokumentation for helbredsbaserede grænseværdier for kemiske stoffer i arbejdsmiljøet (nfa.dk)).
As mentioned previously, not all KEs can easily be measured in humans, therefore animal studies can be used to measure early KEs and perform a risk assessment of different stressors. Additionally, physicochemical properties, such as specific surface area and dissolution, are important predictors of particle-induced acute phase response that can be used for hazard assessment (Gutierrez et al., 2023).

References:
References
Alberts, B. (2017). Molecular biology of the cell (Sixth edition. ed.). Boca Raton, FL: CRC Press, an imprint of Garland Science.
Andersen, M. H. G., Frederiksen, M., Saber, A. T., Wils, R. S., Fonseca, A. S., Koponen, I. K., . . . Vogel, U. (2019). Health effects of exposure to diesel exhaust in diesel-powered trains. Part Fibre Toxicol, 16(1), 21. doi:10.1186/s12989-019-0306-4
Andersen, M. H. G., Saber, A. T., Clausen, P. A., Pedersen, J. E., Lohr, M., Kermanizadeh, A., . . . Vogel, U. (2018). Association between polycyclic aromatic hydrocarbon exposure and peripheral blood mononuclear cell DNA damage in human volunteers during fire extinction exercises. Mutagenesis, 33(1), 105-115. doi:10.1093/mutage/gex021
Andersen, M. H. G., Saber, A. T., Pedersen, J. E., Pedersen, P. B., Clausen, P. A., Lohr, M., . . . Moller, P. (2018). Assessment of polycyclic aromatic hydrocarbon exposure, lung function, systemic inflammation, and genotoxicity in peripheral blood mononuclear cells from firefighters before and after a work shift. Environ Mol Mutagen, 59(6), 539-548. doi:10.1002/em.22193
Baumann, R., Gube, M., Markert, A., Davatgarbenam, S., Kossack, V., Gerhards, B., . . . Brand, P. (2018). Systemic serum amyloid A as a biomarker for exposure to zinc and/or copper-containing metal fumes. J Expo Sci Environ Epidemiol, 28(1), 84-91. doi:10.1038/jes.2016.86
Baumann, R., Joraslafsky, S., Markert, A., Rack, I., Davatgarbenam, S., Kossack, V., . . . Gube, M. (2016). IL-6, a central acute-phase mediator, as an early biomarker for exposure to zinc-based metal fumes. Toxicology, 373, 63-73. doi:10.1016/j.tox.2016.11.001
Beelen, R., Stafoggia, M., Raaschou-Nielsen, O., Andersen, Z. J., Xun, W. W., Katsouyanni, K., . . . Hoek, G. (2014). Long-term exposure to air pollution and cardiovascular mortality: an analysis of 22 European cohorts. Epidemiology, 25(3), 368-378. doi:10.1097/EDE.0000000000000076
Behzadi, S., Serpooshan, V., Tao, W., Hamaly, M. A., Alkawareek, M. Y., Dreaden, E. C., . . . Mahmoudi, M. (2017). Cellular uptake of nanoparticles: journey inside the cell. Chem Soc Rev, 46(14), 4218-4244. doi:10.1039/c6cs00636a
Bendtsen, K. M., Brostrom, A., Koivisto, A. J., Koponen, I., Berthing, T., Bertram, N., . . . Vogel, U. (2019). Airport emission particles: exposure characterization and toxicity following intratracheal instillation in mice. Part Fibre Toxicol, 16(1), 23. doi:10.1186/s12989-019-0305-5
Bendtsen, K. M., Gren, L., Malmborg, V. B., Shukla, P. C., Tunér, M., Essig, Y. J., . . . Vogel, U. B. (2020). Particle characterization and toxicity in C57BL/6 mice following instillation of five different diesel exhaust particles designed to differ in physicochemical properties. Part Fibre Toxicol, 17(1), 38. doi:10.1186/s12989-020-00369-9
Bengtson, S., Knudsen, K. B., Kyjovska, Z. O., Berthing, T., Skaug, V., Levin, M., . . . Vogel, U. (2017). Differences in inflammation and acute phase response but similar genotoxicity in mice following pulmonary exposure to graphene oxide and reduced graphene oxide. PLoS One, 12(6), e0178355. doi:10.1371/journal.pone.0178355
Bourdon, J. A., Halappanavar, S., Saber, A. T., Jacobsen, N. R., Williams, A., Wallin, H., . . . Yauk, C. L. (2012). Hepatic and pulmonary toxicogenomic profiles in mice intratracheally instilled with carbon black nanoparticles reveal pulmonary inflammation, acute phase response, and alterations in lipid homeostasis. Toxicol Sci, 127(2), 474-484. doi:10.1093/toxsci/kfs119
Brand, P., Bauer, M., Gube, M., Lenz, K., Reisgen, U., Spiegel-Ciobanu, V. E., & Kraus, T. (2014). Relationship between welding fume concentration and systemic inflammation after controlled exposure of human subjects with welding fumes from metal inert gas brazing of zinc-coated materials. J Occup Environ Med, 56(1), 1-5. doi:10.1097/JOM.0000000000000061
Cesaroni, G., Forastiere, F., Stafoggia, M., Andersen, Z. J., Badaloni, C., Beelen, R., . . . Peters, A. (2014). Long term exposure to ambient air pollution and incidence of acute coronary events: prospective cohort study and meta-analysis in 11 European cohorts from the ESCAPE Project. BMJ, 348, f7412. doi:10.1136/bmj.f7412
Chan, J. Y. W., Tsui, J. C. C., Law, P. T. W., So, W. K. W., Leung, D. Y. P., Sham, M. M. K., . . . Chan, C. W. H. (2018). Regulation of TLR4 in silica-induced inflammation: An underlying mechanism of silicosis. Int J Med Sci, 15(10), 986-991. doi:10.7150/ijms.24715
Christophersen, D. V., Moller, P., Thomsen, M. B., Lykkesfeldt, J., Loft, S., Wallin, H., . . . Jacobsen, N. R. (2021). Accelerated atherosclerosis caused by serum amyloid A response in lungs of ApoE(-/-) mice. FASEB J, 35(3), e21307. doi:10.1096/fj.202002017R
Clancy, L., Goodman, P., Sinclair, H., & Dockery, D. W. (2002). Effect of air-pollution control on death rates in Dublin, Ireland: an intervention study. Lancet, 360(9341), 1210-1214. doi:10.1016/S0140-6736(02)11281-5
Collaboration, C. R. P. C. H. D. G., Wensley, F., Gao, P., Burgess, S., Kaptoge, S., Di Angelantonio, E., . . . Danesh, J. (2011). Association between C reactive protein and coronary heart disease: mendelian randomisation analysis based on individual participant data. BMJ, 342, d548. doi:10.1136/bmj.d548
Cosnier, F., Seidel, C., Valentino, S., Schmid, O., Bau, S., Vogel, U., . . . Gate, L. (2021). Retained particle surface area dose drives inflammation in rat lungs following acute, subacute, and subchronic inhalation of nanomaterials. Part Fibre Toxicol, 18(1), 29. doi:10.1186/s12989-021-00419-w
Danielsen, P. H., Bendtsen, K. M., Knudsen, K. B., Poulsen, S. S., Stoeger, T., & Vogel, U. (2021). Nanomaterial- and shape-dependency of TLR2 and TLR4 mediated signaling following pulmonary exposure to carbonaceous nanomaterials in mice. Part Fibre Toxicol, 18(1), 40. doi:10.1186/s12989-021-00432-z
Danielsen, P. H., Poulsen, S. S., Knudsen, K. B., Clausen, P. A., Jensen, K. A., Wallin, H., & Vogel, U. (2024). Physicochemical properties of 26 carbon nanotubes as predictors for pulmonary inflammation and acute phase response in mice following intratracheal lung exposure. Environ Toxicol Pharmacol, 107, 104413. doi:10.1016/j.etap.2024.104413
Denholm, E. M., & Phan, S. H. (1990). Bleomycin binding sites on alveolar macrophages. J Leukoc Biol, 48(6), 519-523. doi:10.1002/jlb.48.6.519
Di Ianni, E., Moller, P., Mortensen, A., Szarek, J., Clausen, P. A., Saber, A. T., . . . Jacobsen, N. R. (2020). Organomodified nanoclays induce less inflammation, acute phase response, and genotoxicity than pristine nanoclays in mice lungs. Nanotoxicology, 14(7), 869-892. doi:10.1080/17435390.2020.1771786
Dong, Z., Wu, T., Qin, W., An, C., Wang, Z., Zhang, M., . . . An, F. (2011). Serum amyloid A directly accelerates the progression of atherosclerosis in apolipoprotein E-deficient mice. Mol Med, 17(11-12), 1357-1364. doi:10.2119/molmed.2011.00186
Dostert, C., Petrilli, V., Van Bruggen, R., Steele, C., Mossman, B. T., & Tschopp, J. (2008). Innate immune activation through Nalp3 inflammasome sensing of asbestos and silica. Science, 320(5876), 674-677. doi:10.1126/science.1156995
Elliott, P., Chambers, J. C., Zhang, W., Clarke, R., Hopewell, J. C., Peden, J. F., . . . Kooner, J. S. (2009). Genetic Loci associated with C-reactive protein levels and risk of coronary heart disease. JAMA, 302(1), 37-48. doi:10.1001/jama.2009.954
Emerging Risk Factors, C., Kaptoge, S., Di Angelantonio, E., Lowe, G., Pepys, M. B., Thompson, S. G., . . . Danesh, J. (2010). C-reactive protein concentration and risk of coronary heart disease, stroke, and mortality: an individual participant meta-analysis. Lancet, 375(9709), 132-140. doi:10.1016/S0140-6736(09)61717-7
Erdely, A., Hulderman, T., Salmen-Muniz, R., Liston, A., Zeidler-Erdely, P. C., Chen, B. T., . . . Simeonova, P. P. (2011). Inhalation exposure of gas-metal arc stainless steel welding fume increased atherosclerotic lesions in apolipoprotein E knockout mice. Toxicol Lett, 204(1), 12-16. doi:10.1016/j.toxlet.2011.03.030
Erdely, A., Liston, A., Salmen-Muniz, R., Hulderman, T., Young, S. H., Zeidler-Erdely, P. C., . . . Simeonova, P. P. (2011). Identification of systemic markers from a pulmonary carbon nanotube exposure. J Occup Environ Med, 53(6 Suppl), S80-86. doi:10.1097/JOM.0b013e31821ad724
Gabay, C., & Kushner, I. (1999). Acute-phase proteins and other systemic responses to inflammation. N Engl J Med, 340(6), 448-454. doi:10.1056/NEJM199902113400607
Gliga, A. R., McCarrick, S., Malmborg, V., Kohonen, P., Snigireva, A., Mills, B., . . . Vogel, U. (2026). Similar global transcription patterns in mouse lung tissue following pulmonary exposure to renewable and conventional diesel engine exhaust particles. Environ Toxicol Pharmacol, 122, 104918. doi:10.1016/j.etap.2025.104918
Gutierrez, C. T., Loizides, C., Hafez, I., Brostrom, A., Wolff, H., Szarek, J., . . . Vogel, U. (2023). Acute phase response following pulmonary exposure to soluble and insoluble metal oxide nanomaterials in mice. Part Fibre Toxicol, 20(1), 4. doi:10.1186/s12989-023-00514-0
Hadrup, N., Rahmani, F., Jacobsen, N. R., Saber, A. T., Jackson, P., Bengtson, S., . . . Vogel, U. (2019). Acute phase response and inflammation following pulmonary exposure to low doses of zinc oxide nanoparticles in mice. Nanotoxicology, 13(9), 1275-1292. doi:10.1080/17435390.2019.1654004
Hadrup, N., Saber, A. T., Jacobsen, N. R., Danielsen, P. H., Poulsen, S. S., Hougaard, K. S., & Vogel, U. (2021). Zinc oxide: Scientific basis for setting a health-based occupational exposure limit. Retrieved from National Research Centre for the Working Environment:
Hadrup, N., Zhernovkov, V., Jacobsen, N. R., Voss, C., Strunz, M., Ansari, M., . . . Vogel, U. (2020). Acute Phase Response as a Biological Mechanism-of-Action of (Nano)particle-Induced Cardiovascular Disease. Small, 16(21), e1907476. doi:10.1002/smll.201907476
Hagihara, K., Nishikawa, T., Isobe, T., Song, J., Sugamata, Y., & Yoshizaki, K. (2004). IL-6 plays a critical role in the synergistic induction of human serum amyloid A (SAA) gene when stimulated with proinflammatory cytokines as analyzed with an SAA isoform real-time quantitative RT-PCR assay system. Biochem Biophys Res Commun, 314(2), 363-369. doi:10.1016/j.bbrc.2003.12.096
Halappanavar, S., Jackson, P., Williams, A., Jensen, K. A., Hougaard, K. S., Vogel, U., . . . Wallin, H. (2011). Pulmonary response to surface-coated nanotitanium dioxide particles includes induction of acute phase response genes, inflammatory cascades, and changes in microRNAs: a toxicogenomic study. Environ Mol Mutagen, 52(6), 425-439. doi:10.1002/em.20639
Halappanavar, S., Saber, A. T., Decan, N., Jensen, K. A., Wu, D., Jacobsen, N. R., . . . Vogel, U. (2015). Transcriptional profiling identifies physicochemical properties of nanomaterials that are determinants of the in vivo pulmonary response. Environ Mol Mutagen, 56(2), 245-264. doi:10.1002/em.21936
Haase, L. M., Birk, T., Poland, C. A., Holz, O., Muller, M., Bachand, A. M., & Mundt, K. A. (2022). Cross-sectional Study of Workers Employed at a Copper Smelter-Effects of Long-term Exposures to Copper on Lung Function and Chronic Inflammation. J Occup Environ Med, 64(9), e550-e558. doi:10.1097/JOM.0000000000002610
Kim, J. Y., Chen, J. C., Boyce, P. D., & Christiani, D. C. (2005). Exposure to welding fumes is associated with acute systemic inflammatory responses. Occup Environ Med, 62(3), 157-163. doi:10.1136/oem.2004.014795
Kopf, M., Baumann, H., Freer, G., Freudenberg, M., Lamers, M., Kishimoto, T., . . . Kohler, G. (1994). Impaired immune and acute-phase responses in interleukin-6-deficient mice. Nature, 368(6469), 339-342. doi:10.1038/368339a0
Kyjovska, Z. O., Jacobsen, N. R., Saber, A. T., Bengtson, S., Jackson, P., Wallin, H., & Vogel, U. (2015). DNA strand breaks, acute phase response and inflammation following pulmonary exposure by instillation to the diesel exhaust particle NIST1650b in mice. Mutagenesis, 30(4), 499-507. doi:10.1093/mutage/gev009
Li, Z., Hulderman, T., Salmen, R., Chapman, R., Leonard, S. S., Young, S. H., . . . Simeonova, P. P. (2007). Cardiovascular effects of pulmonary exposure to single-wall carbon nanotubes. Environ Health Perspect, 115(3), 377-382. doi:10.1289/ehp.9688
Lindhorst, E., Young, D., Bagshaw, W., Hyland, M., & Kisilevsky, R. (1997). Acute inflammation, acute phase serum amyloid A and cholesterol metabolism in the mouse. Biochim Biophys Acta, 1339(1), 143-154. doi:10.1016/s0167-4838(96)00227-0
Liu, C., Chen, R., Sera, F., Vicedo-Cabrera, A. M., Guo, Y., Tong, S., . . . Kan, H. (2019). Ambient Particulate Air Pollution and Daily Mortality in 652 Cities. N Engl J Med, 381(8), 705-715. doi:10.1056/NEJMoa1817364
Liu, Q., Yang, L., Li, C., Han, L., Wilmot, J., Yang, G., . . . Rehberg, M. (2025). Alveolar macrophages initiate the spatially targeted recruitment of neutrophils after nanoparticle inhalation. Sci Adv, 11(45), eadx8586. doi:10.1126/sciadv.adx8586
Mantovani, A., & Garlanda, C. (2023). Humoral Innate Immunity and Acute-Phase Proteins. N Engl J Med, 388(5), 439-452. doi:10.1056/NEJMra2206346
McCarrick, S., Malmborg, V., Gren, L., Danielsen, P. H., Tuner, M., Palmberg, L., . . . Gliga, A. R. (2025). Pulmonary exposure to renewable diesel exhaust particles alters protein expression and toxicity profiles in bronchoalveolar lavage fluid and plasma of mice. Arch Toxicol, 99(2), 797-814. doi:10.1007/s00204-024-03915-y
McGillicuddy, F. C., de la Llera Moya, M., Hinkle, C. C., Joshi, M. R., Chiquoine, E. H., Billheimer, J. T., . . . Reilly, M. P. (2009). Inflammation impairs reverse cholesterol transport in vivo. Circulation, 119(8), 1135-1145. doi:10.1161/CIRCULATIONAHA.108.810721
Meek, R. L., Urieli-Shoval, S., & Benditt, E. P. (1994). Expression of apolipoprotein serum amyloid A mRNA in human atherosclerotic lesions and cultured vascular cells: implications for serum amyloid A function. Proc Natl Acad Sci U S A, 91(8), 3186-3190. doi:10.1073/pnas.91.8.3186
Mikkelsen, L., Sheykhzade, M., Jensen, K. A., Saber, A. T., Jacobsen, N. R., Vogel, U., . . . Moller, P. (2011). Modest effect on plaque progression and vasodilatory function in atherosclerosis-prone mice exposed to nanosized TiO(2). Part Fibre Toxicol, 8, 32. doi:10.1186/1743-8977-8-32
Miller, K. A., Siscovick, D. S., Sheppard, L., Shepherd, K., Sullivan, J. H., Anderson, G. L., & Kaufman, J. D. (2007). Long-term exposure to air pollution and incidence of cardiovascular events in women. N Engl J Med, 356(5), 447-458. doi:10.1056/NEJMoa054409
Miller, M. R., McLean, S. G., Duffin, R., Lawal, A. O., Araujo, J. A., Shaw, C. A., . . . Hadoke, P. W. (2013). Diesel exhaust particulate increases the size and complexity of lesions in atherosclerotic mice. Part Fibre Toxicol, 10, 61. doi:10.1186/1743-8977-10-61
Miller, M. R., & Newby, D. E. (2020). Air pollution and cardiovascular disease: car sick. Cardiovasc Res, 116(2), 279-294. doi:10.1093/cvr/cvz228
Miszczak, M., Khan, K., Danielsen, P. H., Jensen, K. A., Vogel, U., Grafstrom, R., & Gajewicz-Skretna, A. (2025). Dynamic QSAR modeling for predicting in vivo genotoxicity and inflammation induced by nanoparticles and advanced materials: a time-dose-property/response approach. J Nanobiotechnology, 23(1), 420. doi:10.1186/s12951-025-03510-y
Moldoveanu, B., Otmishi, P., Jani, P., Walker, J., Sarmiento, X., Guardiola, J., . . . Yu, J. (2009). Inflammatory mechanisms in the lung. J Inflamm Res, 2, 1-11. Retrieved from https://www.ncbi.nlm.nih.gov/pubmed/22096348
https://www.ncbi.nlm.nih.gov/pmc/articles/PMC3218724/pdf/jir-2-001.pdf
Monse, C., Hagemeyer, O., Raulf, M., Jettkant, B., van Kampen, V., Kendzia, B., . . . Merget, R. (2018). Concentration-dependent systemic response after inhalation of nano-sized zinc oxide particles in human volunteers. Part Fibre Toxicol, 15(1), 8. doi:10.1186/s12989-018-0246-4
Monse, C., Raulf, M., Jettkant, B., van Kampen, V., Kendzia, B., Schurmeyer, L., . . . Bunger, J. (2021). Health effects after inhalation of micro- and nano-sized zinc oxide particles in human volunteers. Arch Toxicol, 95(1), 53-65. doi:10.1007/s00204-020-02923-y
Mossman, B. T., & Churg, A. (1998). Mechanisms in the pathogenesis of asbestosis and silicosis. Am J Respir Crit Care Med, 157(5 Pt 1), 1666-1680. doi:10.1164/ajrccm.157.5.9707141
Mukherjee, S. P., Bondarenko, O., Kohonen, P., Andon, F. T., Brzicova, T., Gessner, I., . . . Fadeel, B. (2018). Macrophage sensing of single-walled carbon nanotubes via Toll-like receptors. Sci Rep, 8(1), 1115. doi:10.1038/s41598-018-19521-9
Oberdorster, G., Ferin, J., Gelein, R., Soderholm, S. C., & Finkelstein, J. (1992). Role of the alveolar macrophage in lung injury: studies with ultrafine particles. Environ Health Perspect, 97, 193-199. doi:10.1289/ehp.97-1519541
Oberdorster, G., Ferin, J., & Lehnert, B. E. (1994). Correlation between particle size, in vivo particle persistence, and lung injury. Environ Health Perspect, 102 Suppl 5(Suppl 5), 173-179. doi:10.1289/ehp.102-1567252
Pai, J. K., Pischon, T., Ma, J., Manson, J. E., Hankinson, S. E., Joshipura, K., . . . Rimm, E. B. (2004). Inflammatory markers and the risk of coronary heart disease in men and women. N Engl J Med, 351(25), 2599-2610. doi:10.1056/NEJMoa040967
Poulsen, S. S., Knudsen, K. B., Jackson, P., Weydahl, I. E., Saber, A. T., Wallin, H., & Vogel, U. (2017). Multi-walled carbon nanotube-physicochemical properties predict the systemic acute phase response following pulmonary exposure in mice. PLoS One, 12(4), e0174167. doi:10.1371/journal.pone.0174167
Poulsen, S. S., Saber, A. T., Mortensen, A., Szarek, J., Wu, D., Williams, A., . . . Vogel, U. (2015). Changes in cholesterol homeostasis and acute phase response link pulmonary exposure to multi-walled carbon nanotubes to risk of cardiovascular disease. Toxicol Appl Pharmacol, 283(3), 210-222. doi:10.1016/j.taap.2015.01.011
Poulsen, S. S., Saber, A. T., Williams, A., Andersen, O., Kobler, C., Atluri, R., . . . Vogel, U. (2015). MWCNTs of different physicochemical properties cause similar inflammatory responses, but differences in transcriptional and histological markers of fibrosis in mouse lungs. Toxicol Appl Pharmacol, 284(1), 16-32. doi:10.1016/j.taap.2014.12.011
Raitakari, O., Pahkala, K., & Magnussen, C. G. (2022). Prevention of atherosclerosis from childhood. Nat Rev Cardiol, 19(8), 543-554. doi:10.1038/s41569-021-00647-9
Ridker, P. M., Everett, B. M., Thuren, T., MacFadyen, J. G., Chang, W. H., Ballantyne, C., . . . Group, C. T. (2017). Antiinflammatory Therapy with Canakinumab for Atherosclerotic Disease. N Engl J Med, 377(12), 1119-1131. doi:10.1056/NEJMoa1707914
Ridker, P. M., Hennekens, C. H., Buring, J. E., & Rifai, N. (2000). C-reactive protein and other markers of inflammation in the prediction of cardiovascular disease in women. N Engl J Med, 342(12), 836-843. doi:10.1056/NEJM200003233421202
Rivera, M. F., Lee, J. Y., Aneja, M., Goswami, V., Liu, L., Velsko, I. M., . . . Kesavalu, L. N. (2013). Polymicrobial infection with major periodontal pathogens induced periodontal disease and aortic atherosclerosis in hyperlipidemic ApoE(null) mice. PLoS One, 8(2), e57178. doi:10.1371/journal.pone.0057178
Rizo-Tellez, S. A., Sekheri, M., & Filep, J. G. (2023). C-reactive protein: a target for therapy to reduce inflammation. Front Immunol, 14, 1237729. doi:10.3389/fimmu.2023.1237729
Roy, R., Singh, S. K., Das, M., Tripathi, A., & Dwivedi, P. D. (2014). Toll-like receptor 6 mediated inflammatory and functional responses of zinc oxide nanoparticles primed macrophages. Immunology, 142(3), 453-464. doi:10.1111/imm.12276
Saber, A. T., Halappanavar, S., Folkmann, J. K., Bornholdt, J., Boisen, A. M., Moller, P., . . . Wallin, H. (2009). Lack of acute phase response in the livers of mice exposed to diesel exhaust particles or carbon black by inhalation. Part Fibre Toxicol, 6, 12. doi:10.1186/1743-8977-6-12
Saber, A. T., Jacobsen, N. R., Jackson, P., Poulsen, S. S., Kyjovska, Z. O., Halappanavar, S., . . . Vogel, U. (2014). Particle-induced pulmonary acute phase response may be the causal link between particle inhalation and cardiovascular disease. Wiley Interdiscip Rev Nanomed Nanobiotechnol, 6(6), 517-531. doi:10.1002/wnan.1279
Saber, A. T., Jacobsen, N. R., Mortensen, A., Szarek, J., Jackson, P., Madsen, A. M., . . . Wallin, H. (2012). Nanotitanium dioxide toxicity in mouse lung is reduced in sanding dust from paint. Part Fibre Toxicol, 9, 4. doi:10.1186/1743-8977-9-4
Saber, A. T., Lamson, J. S., Jacobsen, N. R., Ravn-Haren, G., Hougaard, K. S., Nyendi, A. N., . . . Vogel, U. (2013). Particle-induced pulmonary acute phase response correlates with neutrophil influx linking inhaled particles and cardiovascular risk. PLoS One, 8(7), e69020. doi:10.1371/journal.pone.0069020
Schmid, O., & Stoeger, T. (2016). Surface area is the biologically most effective dose metric for acute nanoparticle toxicity in the lung. Journal of Aerosol Science, 99, 133-143. Retrieved from <Go to ISI>://CCC:000381589700015
Stoeger, T., Reinhard, C., Takenaka, S., Schroeppel, A., Karg, E., Ritter, B., . . . Schulz, H. (2006). Instillation of six different ultrafine carbon particles indicates a surface area threshold dose for acute lung inflammation in mice. Environ Health Perspect, 114(3), 328-333. doi:10.1289/ehp.8266
Thompson, J. C., Jayne, C., Thompson, J., Wilson, P. G., Yoder, M. H., Webb, N., & Tannock, L. R. (2015). A brief elevation of serum amyloid A is sufficient to increase atherosclerosis. J Lipid Res, 56(2), 286-293. doi:10.1194/jlr.M054015
Thompson, J. C., Wilson, P. G., Shridas, P., Ji, A., de Beer, M., de Beer, F. C., . . . Tannock, L. R. (2018). Serum amyloid A3 is pro-atherogenic. Atherosclerosis, 268, 32-35. doi:10.1016/j.atherosclerosis.2017.11.011
Uhlar, C. M., & Whitehead, A. S. (1999). Serum amyloid A, the major vertebrate acute-phase reactant. Eur J Biochem, 265(2), 501-523. doi:10.1046/j.1432-1327.1999.00657.x
Van Eeden, S., Leipsic, J., Paul Man, S. F., & Sin, D. D. (2012). The relationship between lung inflammation and cardiovascular disease. Am J Respir Crit Care Med, 186(1), 11-16. doi:10.1164/rccm.201203-0455PP
Venteclef, N., Jakobsson, T., Steffensen, K. R., & Treuter, E. (2011). Metabolic nuclear receptor signaling and the inflammatory acute phase response. Trends Endocrinol Metab, 22(8), 333-343. doi:10.1016/j.tem.2011.04.004
Voss, C., Han, L., Ansari, M., Strunz, M., Haefner, V., Angelidis, I., . . . Stoeger, T. (2025). Toward a ToxAtlas of Carbon-Based Nanomaterials: Single-Cell RNA Sequencing Reveals Initiating Cell Circuits in Pulmonary Inflammation. ACS Nano, 19(45), 39139-39156. doi:10.1021/acsnano.5c12054
Walker, E. S., Fedak, K. M., Good, N., Balmes, J., Brook, R. D., Clark, M. L., . . . Peel, J. L. (2022). Acute differences in blood lipids and inflammatory biomarkers following controlled exposures to cookstove air pollution in the STOVES study. Int J Environ Health Res, 32(3), 565-578. doi:10.1080/09603123.2020.1785402
Wallin, H., Kyjovska, Z. O., Poulsen, S. S., Jacobsen, N. R., Saber, A. T., Bengtson, S., . . . Vogel, U. (2017). Surface modification does not influence the genotoxic and inflammatory effects of TiO2 nanoparticles after pulmonary exposure by instillation in mice. Mutagenesis, 32(1), 47-57. doi:10.1093/mutage/gew046
Westberg, H., Elihn, K., Andersson, E., Persson, B., Andersson, L., Bryngelsson, I. L., . . . Sjogren, B. (2016). Inflammatory markers and exposure to airborne particles among workers in a Swedish pulp and paper mill. Int Arch Occup Environ Health, 89(5), 813-822. doi:10.1007/s00420-016-1119-5
Wyatt, L. H., Devlin, R. B., Rappold, A. G., Case, M. W., & Diaz-Sanchez, D. (2020). Low levels of fine particulate matter increase vascular damage and reduce pulmonary function in young healthy adults. Part Fibre Toxicol, 17(1), 58. doi:10.1186/s12989-020-00389-5
Zhang, Z., Chang, L. Y., Lau, A. K. H., Chan, T. C., Chieh Chuang, Y., Chan, J., . . . Qian Lao, X. (2017). Satellite-based estimates of long-term exposure to fine particulate matter are associated with C-reactive protein in 30 034 Taiwanese adults. Int J Epidemiol, 46(4), 1126-1136. doi:10.1093/ije/dyx069